Reaction: PMF [side 1] + Prolyl-Prolyl-Proline [side 1] = PMF [side 2] + Prolyl-Prolyl-Proline [side 2]
Mass and charge balanced. Transport between compartments.
Compounds:
- PMF (MNXM01; mnx:PMF), H, charge 1, SMILES [H+]
- Prolyl-Prolyl-Proline (MNXM744861; biggM:propropro), C15H23N3O4, charge 0, SMILES O=C(O)[C@@H]1CCCN1C(=O)[C@H]1CCCN1C(=O)C1CCCN1

The same reaction in each source database:
- BiGG: H+ [cytosol] + Prolyl-Prolyl-Proline [cytosol] = H+ [extracellular] + Prolyl-Prolyl-Proline [extracellular]
- VMH: h [extracellular] + Prolyl-Prolyl-Proline [extracellular] => h [cytosol] + Prolyl-Prolyl-Proline [cytosol]

Names: Transport of ProProPro, Extracellular

Source identifiers: BiGG PROPROPROt, VMH PROPROPROt
MetaNetX MNXR162356
